3-oxo-(11Z,14Z,17Z,20Z)-hexacosatetraenoyl-CoA (cpd40715) in ModelSEED biochemistry

formula C47H72N7O18P3S, charge -4; SMILES CCCCC/C=C\C/C=C\C/C=C\C/C=C\CCCCCCCC(=O)CC(=O)SCCNC(=O)CCNC(=O)[C@H](O)C(C)(C)COP(=O)([O-])OP(=O)([O-])OC[C@H]1O[C@@H](n2cnc3c(N)ncnc32)[C@H](O)[C@@H]1OP(=O)([O-])[O-]; InChIKey IRVMODBKXAVSDS-UGUUHRENSA-J

Synonyms: (11Z,14Z,17Z,20Z)-3-ketohexacosatetraenoyl-CoA(4-); (11Z,14Z,17Z,20Z)-3-ketohexacosatetraenoyl-coenzyme A(4-); (11Z,14Z,17Z,20Z)-3-oxohexacosa-9,12,15,18-tetraenoyl-CoA; (11Z,14Z,17Z,20Z)-3-oxohexacosatetraenoyl-CoA; (11Z,14Z,17Z,20Z)-3-oxohexacosatetraenoyl-coenzyme A(4-); 3'-phosphonatoadenosine 5'-{3-[(3R)-3-hydroxy-4-({3-[(2-{[(11Z,14Z,17Z,20Z)-3-oxohexacosa-11,14,17,20-tetraenoyl]sulfanyl}ethyl)amino]-3-oxopropyl}amino)-2,2-dimethyl-4-oxobutyl] diphosphate}; 3-keto-(11Z,14Z,17Z,20Z)-hexacosatetraenoyl-CoA(4-); 3-oxo-(11Z,14Z,17Z,20Z)-hexacosatetraenoyl-CoA(4-)

MetaCyc CPD-22052; ChEBI 76419

Formed in:
- H+ + Malonyl-CoA + (9Z,12Z,15Z,18Z)-Tetracosatetraenoyl-CoA <=> CoA + CO2 + 3-oxo-(11Z,14Z,17Z,20Z)-hexacosatetraenoyl-CoA (rxn50962)
Consumed in:
- NADPH + H+ + 3-oxo-(11Z,14Z,17Z,20Z)-hexacosatetraenoyl-CoA <=> NADP + (3R)-hydroxy-(11Z,14Z,17Z,20Z)-hexacosatetraenoyl-CoA (rxn50965)